iECABU_c1320: Histidine Metabolism
Organism: Escherichia coli ABU 83972
10 reactions and 9 genes.

- ATP + Alpha-D-Ribose 5-phosphate ⇌ AMP + H+ + 5-Phospho-alpha-D-ribose 1-diphosphate in the cytosol. Phosphoribosylpyrophosphate synthetase (EC 2.7.6.1), encoded by prsA.
- ATP + 5-Phospho-alpha-D-ribose 1-diphosphate → Diphosphate + 1-(5-Phosphoribosyl)-ATP in the cytosol. ATP phosphoribosyltransferase (EC 2.4.2.17), encoded by hisG.
- H2O + 1-(5-Phosphoribosyl)-ATP → H+ + Diphosphate + 1-(5-Phosphoribosyl)-AMP in the cytosol. Phosphoribosyl-ATP pyrophosphatase (EC 3.6.1.31), encoded by hisI.
- H2O + 1-(5-Phosphoribosyl)-AMP → 1-(5-Phosphoribosyl)-5-[(5-phosphoribosylamino)methylideneamino]imidazole-4-carboxamide in the cytosol. Phosphoribosyl-AMP cyclohydrolase (EC 3.5.4.19), encoded by hisI.
- 1-(5-Phosphoribosyl)-5-[(5-phosphoribosylamino)methylideneamino]imidazole-4-carboxamide ⇌ 5-[(5-phospho-1-deoxyribulos-1-ylamino)methylideneamino]-1-(5-phosphoribosyl)imidazole-4-carboxamide in the cytosol. 1-(5-phosphoribosyl)-5-[(5-phosphoribosylamino)methylideneamino)imidazole-4-carboxamide isomerase (EC 5.3.1.16), encoded by hisA.
- L-Glutamine + 5-[(5-phospho-1-deoxyribulos-1-ylamino)methylideneamino]-1-(5-phosphoribosyl)imidazole-4-carboxamide → 5-Amino-1-(5-Phospho-D-ribosyl)imidazole-4-carboxamide + D-erythro-1-(Imidazol-4-yl)glycerol 3-phosphate + L-Glutamate + H+ in the cytosol. Imidazole-glycerol-3-phosphate synthase (EC 4.1.3.-, 2.4.2.-), encoded by hisH and hisF.
- D-erythro-1-(Imidazol-4-yl)glycerol 3-phosphate → H2O + 3-(Imidazol-4-yl)-2-oxopropyl phosphate in the cytosol. Imidazoleglycerol-phosphate dehydratase (EC 4.2.1.19), encoded by hisB.
- L-Glutamate + 3-(Imidazol-4-yl)-2-oxopropyl phosphate → 2-Oxoglutarate + L-Histidinol phosphate in the cytosol. Histidinol-phosphate transaminase (EC 2.6.1.9), encoded by hisC.
- H2O + L-Histidinol phosphate → L-Histidinol + Phosphate in the cytosol. Histidinol-phosphatase (EC 3.1.3.15), encoded by hisB.
- H2O + L-Histidinol + 2 NAD+ → 3 H+ + L-Histidine + 2 NADH in the cytosol. Histidinol dehydrogenase (EC 1.1.1.23), encoded by hisD.